Regulator: aspartic acid
Type: small molecule
Organism: Homo sapiens
Identifier: CHEBI:22660

Targets:
- aspartic acid (small molecule) up-regulates the quantity of AminoAcids (stimulus). PMID 29259120
- aspartic acid (small molecule) up-regulates the quantity of Asp-tRNA(Asp) (small molecule) as its precursor. PMID 28271488